Candidate Homo sapiens genes, from OCR of the figure and alias matching: MVK, POR, NSDHL, NLRP3, IL1B

Caption: Cholesterol biosynthesis deficiency syndromes. Schematic representation of the cholesterol pathway and some cholesterol–deficiency syndromes in response to different enzyme defects along the metabolic pathway (indicated with red crosses). Despite different specific causes, all these syndromes share the involvement of the central nervous system, where cholesterol reduction causes NLRP3-inflammosome activation, apoptosis, mitochondrial dysfunctions, autophagy and neuroinflammation with interleukin secretion (IL-1β, IL-18, IL-6 and TNF-α). HMG-CoA: 3-Hydroxy-3-MethylGlutaryl Co-enzyme; MVK: mevalotate kinase gene; MKD: Mevalonate Kinase Deficiency; ALDH3A2: Aldehyde Dehydrogenase 3 Family Member A2 gene; SLS: Sjogren-Larsson syndrome; POR: Cytochrome P450 Oxidoreductase gene; Antley-Bixler syndrome-like phenotype with disordered steroidogenesis; NSDHL: NAD(P) Dependent Steroid Dehydrogenase-Like gene; CHILD: congenital hemidysplasia with ichthyosiform erythroderma and limb defects; SC5DL: Sterol-C5-Desaturase gene; Lathosterolosis; 7DHCR: 7-Dehydrocholesterol Reductase gene; SLO: Smith-Lemli-Opitz) syndrome; IL-1β: Interleukin 1 beta; IL-6: Interleukin 6; IL-18: Interleukin 18; TNF-α: Tumor necrosis factor alpha.
Paper: The Complex Interplay between Lipids, Immune System and Interleukins in Cardio-Metabolic Diseases. Stella Bernardi, et al. Int J Mol Sci. 2018 Dec;19(12):4058. PMC6321433, F3
Pathway figure: Cholesterol biosynthesis deficiency syndromes
